L-serine dehydratase 2 (sdaB, b2797, UniProt P30744); also called SDH 2, L-serine deaminase 2, L-SD2

Organism: Escherichia coli K-12 MG1655
EC: 4.3.1.17
General function: Involved in L-serine ammonia-lyase activity
Specific function: Deaminates also threonine, particularly when it is present in high concentration

Reactions
L-Serine <=> Pyruvic acid + Ammonia (R00220; PMID 22102590)
L-Serine => Pyruvic acid + Ammonia (R00220; PMID 22102590)
L-Serine => Ammonium + Pyruvic acid (PMID 21988831)

Pathways
Cysteine and methionine metabolism (ec00270); Glycine, serine and threonine metabolism (ec00260); Metabolic pathways (eco01100)

Metabolites
2-Aminoacrylic acid; Ammonia; Ammonium; Hydrogen ion; L-Serine; Pyruvic acid; Water

Gene Ontology
Function: 4 iron, 4 sulfur cluster binding; ammonia-lyase activity; binding; carbon-nitrogen lyase activity; catalytic activity; iron-sulfur cluster binding; L-serine ammonia-lyase activity; lyase activity; metal cluster binding
Process: alcohol metabolic process; gluconeogenesis; glucose metabolic process; hexose metabolic process; metabolic process; monosaccharide metabolic process; small molecule metabolic process

References
PMID 9278503, PMID 16738553, PMID 8385012